Caption: Model for effects of the clock on apoptosis. Circadian regulation of the extrinsic pathway occurs via regulation of the synthesis of TNFα and the phosphorylation of GSK3β, both of which regulate NF-kB signal transduction to caspase 8, which in turn activates executioner caspases, including caspase 3. In the intrinsic pathway, DNA damage causes the upregulation of p73 (in a circadian-regulated manner), which activates transcription of Bax and Bak causing the release of cytochrome c (c) from the mitochondria, apoptosome assembly, and the eventual cleavage and activation of transducer caspase 9, which in turn cleaves and activates executioner caspase 3.
Paper: Circadian Clock, Cancer, and Chemotherapy. Aziz Sancar, et al. Biochemistry. 2015 Jan 20;54(2):110-123. PMC4303322, Figure 7
Pathway figure: Effects of the clock on apoptosis
